Col6a1 mouse PMID:25989472
GO-CAM causal activity model. Organism: Mus musculus.

Activities:
1. activity of Col6a1 [direct assay: PMID 25989472]
   occurs in: skin [PMID 25989472]
   is causally upstream of or within response to wounding [direct assay: PMID 25989472]

2. activity of Col6a1 [direct assay: PMID 25989472]
   occurs in: hair follicle [PMID 25989472]

3. activity of Col6a1 [direct assay: PMID 25989472]
   is causally upstream of or within hair follicle development [direct assay: PMID 25989472]

4. activity of Col6a1 [mutant phenotype: PMID 25989472]
   is causally upstream of or within canonical Wnt signaling pathway [mutant phenotype: PMID 25989472]

5. activity of Col6a1 [mutant phenotype: PMID 25989472]
   is causally upstream of or within gene expression [mutant phenotype: PMID 25989472]
Other statements:
- Col6a1
- hair follicle development
- molecular_function
- response to wounding
- skin

Gene products: Col6a1